MNXR118926: acetyl-CoA C-acyltransferase

Reaction: acetyl-CoA (MNXM1104266) + 4-trans-undecenoyl-CoA (MNXM147840) = 6-trans-3-oxo-tridecenoyl-CoA (MNXM147867) + CoA (MNXM727276)
Mass and charge balanced.
Compounds:
- acetyl-CoA (MNXM1104266; chebi:57288), C23H34N7O17P3S, charge -4, SMILES CC(=O)SCCNC(=O)CCNC(=O)[C@H](O)C(C)(C)COP(=O)([O-])OP(=O)([O-])OC[C@H]1O[C@@H](N2C=NC3=C2N=CN=C3N)[C@H](O)[C@@H]1OP(=O)([O-])[O-]
- 4-trans-undecenoyl-CoA (MNXM147840; metacycM:CPD-15677), C32H50N7O17P3S, charge -4, SMILES CCCCCC/C=C/CCC(=O)SCCNC(=O)CCNC(=O)[C@H](O)C(C)(C)COP(=O)([O-])OP(=O)([O-])OC[C@H]1O[C@@H](N2C=NC3=C2N=CN=C3N)[C@H](O)[C@@H]1OP(=O)([O-])[O-]
- 6-trans-3-oxo-tridecenoyl-CoA (MNXM147867; metacycM:CPD-15676), C34H52N7O18P3S, charge -4, SMILES CCCCCC/C=C/CCC(=O)CC(=O)SCCNC(=O)CCNC(=O)[C@H](O)C(C)(C)COP(=O)([O-])OP(=O)([O-])OC[C@H]1O[C@@H](N2C=NC3=C2N=CN=C3N)[C@H](O)[C@@H]1OP(=O)([O-])[O-]
- CoA (MNXM727276; chebi:57287), C21H32N7O16P3S, charge -4, SMILES CC(C)(COP(=O)([O-])OP(=O)([O-])OC[C@H]1O[C@@H](N2C=NC3=C2N=CN=C3N)[C@H](O)[C@@H]1OP(=O)([O-])[O-])[C@@H](O)C(=O)NCCC(=O)NCCS
EC numbers: 2.3.1.16 (acetyl-CoA C-acyltransferase)

The same reaction in each source database:
- MetaCyc RXN-14788: 4-trans-undecenoyl-CoA + acetyl-CoA <= 6-trans-3-oxo-tridecenoyl-CoA + coenzyme A
- ModelSEED rxn41118: Acetyl-CoA + 4-trans-undecenoyl-CoA = CoA + 6-trans-3-oxo-tridecenoyl-CoA
